Scarlet Red
Rattus norvegicus, Comparative Toxicogenomics Database, MeSH C009213

Scarlet Red results in increased expression of mRNA:
- Cyp1a1 (PMID 18418879)

Scarlet Red results in increased expression of protein:
- Cyp1a1 (PMID 18418879)
